Organism: Pseudomonadaceae
Source: RegPrecise 3
Regulator type: Transcription factor
Regulation mode: repressor
Genomes: Azotobacter vinelandii AvOP (7 genes); Pseudomonas putida KT2440 (15 genes); Pseudomonas aeruginosa PAO1 (4 genes); Pseudomonas fluorescens Pf-5 (17 genes); Pseudomonas syringae pv. tomato str. DC3000 (19 genes); Pseudomonas stutzeri A1501 (13 genes); Pseudomonas entomophila L48 (17 genes); Pseudomonas mendocina ymp (19 genes)
Most common sites: TGTACAAACTGTTGATCATGTACA, TATACAAATCATGAAAGCTGTACA, TGTACAAAGCGGGACACTGCTATA, TATACATAATTTTGGCATTGTACA, TGTACAATGCCAAAATTATGTATA, TATACAAAAACTTGTACAAGCATG

Regulated gene orthologs, most conserved first:
- COG3272 (COG1683: Uncharacterized conserved protein / COG3272: Hypothetical protein YbgA): 8 of 8 genomes (Avin_41400, PP0741, PA4658, PFL_5145, PSPTO1123, PST_1966, PSEEN0883, Pmen_1073)
- phrR (Transcriptional regulator, MerR family, associated with photolyase): 8 of 8 genomes (Avin_41410, PP0740, PA4659, PFL_5146, PSPTO1122, PST_1965, PSEEN0882, Pmen_1072)
- phr (Deoxyribodipyrimidine photolyase (EC 4.1.99.3)): 8 of 8 genomes (Avin_41430, PP0739, PA4660, PFL_5147, PSPTO1121, PST_1964, PSEEN0881, Pmen_1071)
- COG3380 (Predicted NAD/FAD-dependent oxidoreductase): 6 of 8 genomes (PP0742, PA4657, PFL_5143, PSPTO1126, PSEEN0884, Pmen_1075)
- COG1090 (Predicted nucleoside-diphosphate sugar epimerase): 6 of 8 genomes (PP0743, PFL_5142, PSPTO1127, PST_1967, PSEEN0885, Pmen_1076)
- hemH (Ferrochelatase, protoheme ferro-lyase (EC 4.99.1.1)): 6 of 8 genomes (PP0744, PFL_5141, PSPTO1128, PST_1968, PSEEN0886, Pmen_1077)
- PF00106 (Oxidoreductase, short-chain dehydrogenase/reductase family (EC 1.1.1.-)): 6 of 8 genomes (PP0738, PFL_5149, PSPTO1119, PST_1962, PSEEN0880, Pmen_1069)
- PF07366 (Protein of unknown function DUF1486): 6 of 8 genomes (PP2738, PFL_5148, PSPTO1120, PST_1963, PSEEN2706, Pmen_1070)
- PF01593 (Flavin containing amine oxidoreductase): 6 of 8 genomes (PP2736, PFL_5150, PSPTO1118, PST_1961, PSEEN2704, Pmen_1068)
- PF07103 (Protein of unknown function DUF1365): 6 of 8 genomes (PP2735, PFL_5151, PSPTO1117, PST_1960, PSEEN2703, Pmen_1067)
- PF02353 (S-adenosyl-L-methionine dependent methyltransferase, similar to cyclopropane-fatty-acyl-phospholipid synthase): 6 of 8 genomes (PP2734, PFL_5152, PSPTO1116, PST_1959, PSEEN2702, Pmen_1066)
- PF11086 (Protein of unknown function DUF2878): 5 of 8 genomes (PP2733, PFL_5153, PSPTO1115, PSEEN2701, Pmen_1065)
- folE (GTP cyclohydrolase I (EC 3.5.4.16) type 1): 4 of 8 genomes (PP2512, PFL_2258, PSPTO1182, Pmen_3289)
- folM (FolM Alternative dihydrofolate reductase 1): 3 of 8 genomes (Avin_10270, PSPTO1183, Pmen_3288)
- folB (Dihydroneopterin triphosphate epimerase): 3 of 8 genomes (Avin_10260, PSPTO1181, Pmen_3290)
- PF06844 (protein of unknown function DUF1244): 3 of 8 genomes (Avin_10250, PSPTO1180, Pmen_3291)
- PF08888 (HopJ type III effector protein): 3 of 8 genomes (Avin_10240, PSPTO1179, Pmen_3292)
- PF09493 (Tryptophan-rich protein (DUF2389)): 3 of 8 genomes (PFL_5144, PSPTO1125, Pmen_1074)
- phrB (DNA photolyase PhrB): 3 of 8 genomes (PSPTO3689, PST_0952, PSEEN2739)
- PSEEN2737 (FIG026291: Hypothetical periplasmic protein): 2 of 8 genomes (PFL_2259, PSEEN2737)
- PF12915 (Protein of unknown function (DUF3833)): 2 of 8 genomes (PFL_2260, PSEEN2738)
- mcp3 (Methyl-accepting chemotaxis protein): 1 of 8 genomes (PFL_2328)
- PF04134 (Putative thiol-disulphide oxidoreductase DCC): 1 of 8 genomes (PST_0951)
- mcp4 (methyl-accepting chemotaxis protein): 1 of 8 genomes (PST_1958)
- mcp1 (Methyl-accepting chemotaxis protein): 1 of 8 genomes (Pmen_1353)

Regulog: PhrR - Pseudomonadaceae
Biological process: Light-dependent DNA repair
Effector: Blue light; Adenosylcobalamin
Regulator family: MerR
